Organism: Mus musculus
Source: CORUM
Purification: coimmunoprecipitation
Reference: PMID 19151727

Subunits (3):
- Ccm2 (cerebral cavernous malformation 2): Cerebral cavernous malformations protein 2 homolog
- Heg1 (heart development protein with EGF-like domains 1): Protein HEG homolog 1
- Krit1 (KRIT1, ankyrin repeat containing): Krev interaction trapped protein 1

Complex: Heg1-Krit1-Ccm2 complex
Functions: heart formation; vasculature development
